tRNA-dihydrouridine synthase 2-like (gene DUS2L, UniProt Q9NX74, HMDBP00496, locus 16q22.1); also called URLC8, Up-regulated in lung cancer protein 8, hDUS2

Organism: Homo sapiens
EC: 1.3.1.91
Location: Cytoplasm; Endoplasmic reticulum
General function: Involved in catalytic activity
Specific function: Dihydrouridine synthase. Catalyzes the synthesis of dihydrouridine, a modified base found in the D-loop of most tRNAs
Domains: dsrm (PF00035), Dus (PF01207)

Associated metabolites
FAD; 5,6-Dihydrouridine

Gene Ontology
Component: cell part; intracellular
Function: fad or fadh2 binding; catalytic activity; nucleoside binding; purine nucleoside binding; adenyl nucleotide binding; nucleic acid binding; oxidoreductase activity; oxidoreductase activity, acting on the ch-ch group of donors; binding; trna dihydrouridine synthase activity; double-stranded rna binding; rna binding
Process: oxidation reduction; rna metabolic process; macromolecule metabolic process; cellular macromolecule metabolic process; trna processing; trna metabolic process; metabolic process; ncrna metabolic process

References
PMID 14702039, PMID 15489334, PMID 18669648, PMID 19413330, PMID 15994936